Recon3D: Arachidonic acid metabolism (part 1 of 2)
Organism: Homo sapiens
135 reactions and 85 genes.

- Proton + Nicotinamide Adenine Dinucleotide Phosphate - Reduced + 15-Oxo-Lipoxin A4 <=> Nicotinamide Adenine Dinucleotide Phosphate + 13,14-Dihydro-15-Oxo-Lipoxin A4 in the cytosol. RE1954 (EC 3.1.4.37), no gene assigned. PMID 10837478.
- Oxygen + 15R-Hydroxy-5Z,8Z,11Z,13E-Eicosatetraenoic Acid => Water + 5(S),6(S)-Epoxy-15(R)-Hydroxyeicosatetraenoate in the nucleus. Arachidonate 5-Lipoxygenase (EC 1.13.11.34), encoded by ALOX5. PMID 11323741, 9870464.
- Water + 2-Arachidonoylglycerol <=> Proton + Arachidonate + Glycerol in the cytosol. RE2563, no gene assigned. PMID 11585048, 12023533.
- Oxygen + Arachidonate + Flavin Adenine Dinucleotide Reduced => Water + Flavin Adenine Dinucleotide Oxidized + 5,6-Epoxy-8,11,14-eicosatrienoic Acid in the cytosol. Unspecific Monooxygenase (EC 1.14.14.1), no gene assigned. PMID 8651708.
- Water + 5,6-Epoxy-8,11,14-eicosatrienoic Acid => 5,6-Dihydroxy-8Z,11Z,14Z-Eicosatrienoic Acid in the cytosol. Microsomal Epoxide Hydrolase (EC 3.3.2.9, 3.3.2.10), encoded by EPHX2 or EPHX1. KEGG R07111.
- Oxygen + Arachidonate + Flavin Adenine Dinucleotide Reduced => Water + Flavin Adenine Dinucleotide Oxidized + 11,12-Epoxyeicosatrienoic Acid in the cytosol. Unspecific Monooxygenase (EC 1.14.14.1), no gene assigned. PMID 8651708.
- Water + 11,12-Epoxyeicosatrienoic Acid => 11,12-Dihydroxy-5Z,8Z,14Z-Eicosatrienoic Acid in the cytosol. Microsomal Epoxide Hydrolase (EC 3.3.2.9, 3.3.2.10), encoded by EPHX2 or EPHX1. KEGG R07109.
- 2 Water + Oxygen + 2 Proton + Adenosine Triphosphate + Nicotinamide Adenine Dinucleotide + Coenzyme A + 11,12-Epoxyeicosatrienoic Acid => Hydrogen Peroxide + Nicotinamide Adenine Dinucleotide - Reduced + Acetyl Coenzyme A + Adenosine Monophosphate + Diphosphate + 9,10-Epoxy-12Z-Octadecenoic Acid in the cytosol. 3-Hydroxyacyl Coenzyme A Dehydrogenase (EC 1.1.1.35, 1.3.3.6, 2.3.1.154, 2.3.1.16, 3.1.2.2, 4.2.1.17, 5.1.99.4, 6.2.1.-), encoded by ACAA1 or HSD17B10 or HADHA or ACOX3 or ACOT7 or ACOT8 or ACOT2 or ECHS1 or SLC27A1 or HSD17B4 or BAAT or HADHB or HADH or SLC27A2 or SLC27A3 or AASDH or ACOX1 or ACSF2 or SLC27A4 or ACAA2 or ACSF3 or ACOT4 or ACOT1 or AMACR or LOC344967.
- 2 Water + Oxygen + Adenosine Triphosphate + Nicotinamide Adenine Dinucleotide + Coenzyme A + 9,10-Epoxy-12Z-Octadecenoic Acid => Hydrogen Peroxide + 5 Proton + Nicotinamide Adenine Dinucleotide - Reduced + Acetyl Coenzyme A + Adenosine Monophosphate + Diphosphate + 7,8-Epoxy-(4Z,10Z)-Hexadecadienoic Acid in the cytosol. 3-Hydroxyacyl Coenzyme A Dehydrogenase (EC 1.1.1.35, 1.3.3.6, 2.3.1.154, 2.3.1.16, 3.1.2.2, 4.2.1.17, 5.1.99.4, 6.2.1.-), encoded by ACAA1 or HSD17B10 or HADHA or ACOX3 or ACOT7 or ACOT8 or ACOT2 or ECHS1 or SLC27A1 or HSD17B4 or BAAT or HADHB or HADH or SLC27A2 or SLC27A3 or AASDH or ACOX1 or ACSF2 or SLC27A4 or ACAA2 or ACSF3 or ACOT4 or ACOT1 or AMACR or LOC344967.
- 2 Water + Oxygen + Adenosine Triphosphate + Nicotinamide Adenine Dinucleotide + Coenzyme A + 7,8-Epoxy-(4Z,10Z)-Hexadecadienoic Acid => Hydrogen Peroxide + Nicotinamide Adenine Dinucleotide - Reduced + Acetyl Coenzyme A + Adenosine Monophosphate + Diphosphate + 5,6-Epoxy-(8Z)-Tetradecenoic Acid in the cytosol. 3-Hydroxyacyl Coenzyme A Dehydrogenase (EC 1.1.1.35, 1.3.3.6, 2.3.1.154, 2.3.1.16, 3.1.2.2, 4.2.1.17, 5.1.99.4, 6.2.1.-), encoded by ACAA1 or HSD17B10 or HADHA or ACOX3 or ACOT7 or ACOT8 or ACOT2 or ECHS1 or SLC27A1 or HSD17B4 or BAAT or HADHB or HADH or SLC27A2 or SLC27A3 or AASDH or ACOX1 or ACSF2 or SLC27A4 or ACAA2 or ACSF3 or ACOT4 or ACOT1 or AMACR or LOC344967.
- Oxygen + Arachidonate + Flavin Adenine Dinucleotide Reduced => Water + Flavin Adenine Dinucleotide Oxidized + 8,9-Epoxyeicosatrienoic Acid in the cytosol. Unspecific Monooxygenase (EC 1.14.14.1), no gene assigned. PMID 8651708.
- Water + 8,9-Epoxyeicosatrienoic Acid => 8,9-Dihydroxy-5Z,11Z,14Z-Eicosatrienoic Acid in the cytosol. Microsomal Epoxide Hydrolase (EC 3.3.2.9, 3.3.2.10), encoded by EPHX2 or EPHX1. KEGG R07110.
- Oxygen + Arachidonate + Flavin Adenine Dinucleotide Reduced => Water + Flavin Adenine Dinucleotide Oxidized + 14,15-Epoxy-5,8,11-Eicosatrienoic Acid in the cytosol. Unspecific Monooxygenase (EC 1.14.14.1), no gene assigned. PMID 8651708.
- Water + 14,15-Epoxy-5,8,11-Eicosatrienoic Acid => 14,15-Dihydroxy-5Z,8Z,11Z-Eicosatrienoic Acid in the cytosol. Microsomal Epoxide Hydrolase (EC 3.3.2.9, 3.3.2.10), encoded by EPHX2 or EPHX1. KEGG R07108.
- 2 Water + Oxygen + Adenosine Triphosphate + Nicotinamide Adenine Dinucleotide + Coenzyme A + 14,15-Epoxy-5,8,11-Eicosatrienoic Acid => Hydrogen Peroxide + Nicotinamide Adenine Dinucleotide - Reduced + Acetyl Coenzyme A + Adenosine Monophosphate + Diphosphate + 12(13)-Epoxy-6Z,9Z-Octadecadienoic Acid in the cytosol. 3-Hydroxyacyl Coenzyme A Dehydrogenase (EC 1.1.1.35, 1.3.3.6, 2.3.1.154, 2.3.1.16, 3.1.2.2, 4.2.1.17, 5.1.99.4, 6.2.1.-), encoded by ACAA1 or HSD17B10 or HADHA or ACOX3 or ACOT7 or ACOT8 or ACOT2 or ECHS1 or SLC27A1 or HSD17B4 or BAAT or HADHB or HADH or SLC27A2 or SLC27A3 or AASDH or ACOX1 or ACSF2 or SLC27A4 or ACAA2 or ACSF3 or ACOT4 or ACOT1 or AMACR or LOC344967.
- 2 Water + Oxygen + Adenosine Triphosphate + Nicotinamide Adenine Dinucleotide + Coenzyme A + 12(13)-Epoxy-6Z,9Z-Octadecadienoic Acid => Hydrogen Peroxide + 2 Proton + Nicotinamide Adenine Dinucleotide - Reduced + Acetyl Coenzyme A + Adenosine Monophosphate + Diphosphate + 10,11-Epoxy-(4Z,7Z)-Hexadecadienoic Acid in the cytosol. 3-Hydroxyacyl Coenzyme A Dehydrogenase (EC 1.1.1.35, 1.3.3.6, 2.3.1.154, 2.3.1.16, 3.1.2.2, 4.2.1.17, 5.1.99.4, 6.2.1.-), encoded by ACAA1 or HSD17B10 or HADHA or ACOX3 or ACOT7 or ACOT8 or ACOT2 or ECHS1 or SLC27A1 or HSD17B4 or BAAT or HADHB or HADH or SLC27A2 or SLC27A3 or AASDH or ACOX1 or ACSF2 or SLC27A4 or ACAA2 or ACSF3 or ACOT4 or ACOT1 or AMACR or LOC344967.
- 2 Water + Oxygen + Proton + Adenosine Triphosphate + Nicotinamide Adenine Dinucleotide + Coenzyme A + 10,11-Epoxy-(4Z,7Z)-Hexadecadienoic Acid => Hydrogen Peroxide + Nicotinamide Adenine Dinucleotide - Reduced + Acetyl Coenzyme A + Adenosine Monophosphate + Diphosphate + 8,9-Epoxy-(5Z)-Tetradecenoic Acid in the cytosol. 3-Hydroxyacyl Coenzyme A Dehydrogenase (EC 1.1.1.35, 1.3.3.6, 2.3.1.154, 2.3.1.16, 3.1.2.2, 4.2.1.17, 5.1.99.4, 6.2.1.-), encoded by ACAA1 or HSD17B10 or HADHA or ACOX3 or ACOT7 or ACOT8 or ACOT2 or ECHS1 or SLC27A1 or HSD17B4 or BAAT or HADHB or HADH or SLC27A2 or SLC27A3 or AASDH or ACOX1 or ACSF2 or SLC27A4 or ACAA2 or ACSF3 or ACOT4 or ACOT1 or AMACR or LOC344967.
- Oxygen + Proton + Nicotinamide Adenine Dinucleotide Phosphate - Reduced + Arachidonate => Water + Nicotinamide Adenine Dinucleotide Phosphate + 7-HETE in the cytosol. Unspecific Monooxygenase (EC 1.14.14.1), encoded by CYP3A43 or CYP2D6 or CYP3A5 or CYP2C18 or CYP2E1 or CYP2J2 or CYP19A1 or CYP1B1 or CYP2C9 or CYP2C8 or CYP1A1 or CYP1A2 or CYP4B1 or CYP2U1 or CYP3A4 or CYP3A7 or CYP2C19 or CYP2S1 or CYP4F11 or CYP4Z1 or CYP4F12 or CYP4X1 or CYP4F8 or CYP2B6 or CYP2F1 or CYP2A13 or CYP2A7 or CYP2A6.
- Oxygen + Proton + Nicotinamide Adenine Dinucleotide Phosphate - Reduced + Arachidonate => Water + Nicotinamide Adenine Dinucleotide Phosphate + 8-Hydroxy-5Z,9E,11Z,14Z-Eicosatetraenoic Acid in the cytosol. Unspecific Monooxygenase (EC 1.14.14.1), encoded by CYP3A43 or CYP2D6 or CYP3A5 or CYP2C18 or CYP2E1 or CYP2J2 or CYP19A1 or CYP1B1 or CYP2C9 or CYP2C8 or CYP1A1 or CYP1A2 or CYP4B1 or CYP2U1 or CYP3A4 or CYP3A7 or CYP2C19 or CYP2S1 or CYP4F11 or CYP4Z1 or CYP4F12 or CYP4X1 or CYP4F8 or CYP2B6 or CYP2F1 or CYP2A13 or CYP2A7 or CYP2A6.
- Oxygen + Proton + Nicotinamide Adenine Dinucleotide Phosphate - Reduced + Arachidonate => Water + Nicotinamide Adenine Dinucleotide Phosphate + 9-Hydroxy-5Z,7E,11Z,14Z-Eicosatetraenoic Acid in the cytosol. Unspecific Monooxygenase (EC 1.14.14.1), encoded by CYP3A43 or CYP2D6 or CYP3A5 or CYP2C18 or CYP2E1 or CYP2J2 or CYP19A1 or CYP1B1 or CYP2C9 or CYP2C8 or CYP1A1 or CYP1A2 or CYP4B1 or CYP2U1 or CYP3A4 or CYP3A7 or CYP2C19 or CYP2S1 or CYP4F11 or CYP4Z1 or CYP4F12 or CYP4X1 or CYP4F8 or CYP2B6 or CYP2F1 or CYP2A13 or CYP2A7 or CYP2A6.
- Oxygen + Proton + Nicotinamide Adenine Dinucleotide Phosphate - Reduced + Arachidonate => Water + Nicotinamide Adenine Dinucleotide Phosphate + 11-HETE in the cytosol. Unspecific Monooxygenase (EC 1.14.14.1), encoded by CYP3A43 or CYP2D6 or CYP3A5 or CYP2C18 or CYP2E1 or CYP2J2 or CYP19A1 or CYP1B1 or CYP2C9 or CYP2C8 or CYP1A1 or CYP1A2 or CYP4B1 or CYP2U1 or CYP3A4 or CYP3A7 or CYP2C19 or CYP2S1 or CYP4F11 or CYP4Z1 or CYP4F12 or CYP4X1 or CYP4F8 or CYP2B6 or CYP2F1 or CYP2A13 or CYP2A7 or CYP2A6.
- Oxygen + Proton + Nicotinamide Adenine Dinucleotide Phosphate - Reduced + Arachidonate => Water + Nicotinamide Adenine Dinucleotide Phosphate + 13-Hydroxy-5Z,8Z,11Z,14Z-Eicosatetraenoate in the cytosol. Unspecific Monooxygenase (EC 1.14.14.1), encoded by CYP3A43 or CYP2D6 or CYP3A5 or CYP2C18 or CYP2E1 or CYP2J2 or CYP19A1 or CYP1B1 or CYP2C9 or CYP2C8 or CYP1A1 or CYP1A2 or CYP4B1 or CYP2U1 or CYP3A4 or CYP3A7 or CYP2C19 or CYP2S1 or CYP4F11 or CYP4Z1 or CYP4F12 or CYP4X1 or CYP4F8 or CYP2B6 or CYP2F1 or CYP2A13 or CYP2A7 or CYP2A6.
- Oxygen + Proton + Nicotinamide Adenine Dinucleotide Phosphate - Reduced + Arachidonate => Water + Nicotinamide Adenine Dinucleotide Phosphate + 16R-Hydroxy-5Z,8Z,11Z,14Z-Eicosatetraenoic Acid in the cytosol. HMR_0937 (EC 1.14.14.1), encoded by CYP3A43 or CYP2D6 or CYP3A5 or CYP2C18 or CYP2E1 or CYP2J2 or CYP19A1 or CYP1B1 or CYP2C9 or CYP2C8 or CYP1A1 or CYP1A2 or CYP4B1 or CYP2U1 or CYP3A4 or CYP3A7 or CYP2C19 or CYP2S1 or CYP4F11 or CYP4Z1 or CYP4F12 or CYP4X1 or CYP4F8 or CYP2B6 or CYP2F1 or CYP2A13 or CYP2A7 or CYP2A6. KEGG R07054.
- Oxygen + Proton + Nicotinamide Adenine Dinucleotide Phosphate - Reduced + Arachidonate => Water + Nicotinamide Adenine Dinucleotide Phosphate + 17-Hydroxy-5Z,8Z,11Z,14Z-Eicosatetraenoic Acid in the cytosol. Unspecific Monooxygenase (EC 1.14.14.1), encoded by CYP3A43 or CYP2D6 or CYP3A5 or CYP2C18 or CYP2E1 or CYP2J2 or CYP19A1 or CYP1B1 or CYP2C9 or CYP2C8 or CYP1A1 or CYP1A2 or CYP4B1 or CYP2U1 or CYP3A4 or CYP3A7 or CYP2C19 or CYP2S1 or CYP4F11 or CYP4Z1 or CYP4F12 or CYP4X1 or CYP4F8 or CYP2B6 or CYP2F1 or CYP2A13 or CYP2A7 or CYP2A6.
- Oxygen + Proton + Nicotinamide Adenine Dinucleotide Phosphate - Reduced + Arachidonate => Water + Nicotinamide Adenine Dinucleotide Phosphate + 18-Hydroxy-5Z,8Z,11Z,14Z-Eicosatetraenoic Acid in the cytosol. Unspecific Monooxygenase (EC 1.14.14.1), encoded by CYP3A43 or CYP2D6 or CYP3A5 or CYP2C18 or CYP2E1 or CYP2J2 or CYP19A1 or CYP1B1 or CYP2C9 or CYP2C8 or CYP1A1 or CYP1A2 or CYP4B1 or CYP2U1 or CYP3A4 or CYP3A7 or CYP2C19 or CYP2S1 or CYP4F11 or CYP4Z1 or CYP4F12 or CYP4X1 or CYP4F8 or CYP2B6 or CYP2F1 or CYP2A13 or CYP2A7 or CYP2A6.
- Oxygen + Proton + Nicotinamide Adenine Dinucleotide Phosphate - Reduced + Arachidonate => Water + Nicotinamide Adenine Dinucleotide Phosphate + 19S-Hydroxy-5Z,8Z,11Z,14Z-Eicosatetraenoic Acid in the cytosol. Unspecific Monooxygenase (EC 1.14.14.1), encoded by CYP3A43 or CYP2D6 or CYP3A5 or CYP2C18 or CYP2E1 or CYP2J2 or CYP19A1 or CYP1B1 or CYP2C9 or CYP2C8 or CYP1A1 or CYP1A2 or CYP4B1 or CYP2U1 or CYP3A4 or CYP3A7 or CYP2C19 or CYP2S1 or CYP4F11 or CYP4Z1 or CYP4F12 or CYP4X1 or CYP4F8 or CYP2B6 or CYP2F1 or CYP2A13 or CYP2A7 or CYP2A6. KEGG R07046.
- Oxygen + Proton + Nicotinamide Adenine Dinucleotide Phosphate - Reduced + Arachidonate => Water + Nicotinamide Adenine Dinucleotide Phosphate + 5,6-Epoxy-8,11,14-eicosatrienoic Acid in the cytosol. Unspecific Monooxygenase (EC 1.14.14.1), encoded by CYP3A43 or CYP2D6 or CYP3A5 or CYP2C18 or CYP2E1 or CYP2J2 or CYP19A1 or CYP1B1 or CYP2C9 or CYP2C8 or CYP1A1 or CYP1A2 or CYP4B1 or CYP2U1 or CYP3A4 or CYP3A7 or CYP2C19 or CYP2S1 or CYP4F11 or CYP4Z1 or CYP4F12 or CYP4X1 or CYP4F8 or CYP2B6 or CYP2F1 or CYP2A13 or CYP2A7 or CYP2A6. KEGG R07052.
- Oxygen + Proton + Nicotinamide Adenine Dinucleotide Phosphate - Reduced + Arachidonate => Water + Nicotinamide Adenine Dinucleotide Phosphate + 8,9-Epoxyeicosatrienoic Acid in the cytosol. Unspecific Monooxygenase (EC 1.14.14.1), encoded by CYP3A43 or CYP2D6 or CYP3A5 or CYP2C18 or CYP2E1 or CYP2J2 or CYP19A1 or CYP1B1 or CYP2C9 or CYP2C8 or CYP1A1 or CYP1A2 or CYP4B1 or CYP2U1 or CYP3A4 or CYP3A7 or CYP2C19 or CYP2S1 or CYP4F11 or CYP4Z1 or CYP4F12 or CYP4X1 or CYP4F8 or CYP2B6 or CYP2F1 or CYP2A13 or CYP2A7 or CYP2A6. KEGG R07051.
- Oxygen + Proton + Nicotinamide Adenine Dinucleotide Phosphate - Reduced + Arachidonate => Water + Nicotinamide Adenine Dinucleotide Phosphate + 11,12-Epoxyeicosatrienoic Acid in the cytosol. HMR 0950 (EC 1.14.14.1), encoded by CYP3A43 or CYP2D6 or CYP3A5 or CYP2C18 or CYP2E1 or CYP2J2 or CYP19A1 or CYP1B1 or CYP2C9 or CYP2C8 or CYP1A1 or CYP1A2 or CYP4B1 or CYP2U1 or CYP3A4 or CYP3A7 or CYP2C19 or CYP2S1 or CYP4F11 or CYP4Z1 or CYP4F12 or CYP4X1 or CYP4F8 or CYP2B6 or CYP2F1 or CYP2A13 or CYP2A7 or CYP2A6. KEGG R07050.
- Oxygen + Proton + Nicotinamide Adenine Dinucleotide Phosphate - Reduced + Arachidonate => Water + Nicotinamide Adenine Dinucleotide Phosphate + 14,15-Epoxy-5,8,11-Eicosatrienoic Acid in the cytosol. HMR 0954 (EC 1.14.14.1), encoded by CYP3A43 or CYP2D6 or CYP3A5 or CYP2C18 or CYP2E1 or CYP2J2 or CYP19A1 or CYP1B1 or CYP2C9 or CYP2C8 or CYP1A1 or CYP1A2 or CYP4B1 or CYP2U1 or CYP3A4 or CYP3A7 or CYP2C19 or CYP2S1 or CYP4F11 or CYP4Z1 or CYP4F12 or CYP4X1 or CYP4F8 or CYP2B6 or CYP2F1 or CYP2A13 or CYP2A7 or CYP2A6. KEGG R07048.
- Oxygen + Proton + Nicotinamide Adenine Dinucleotide Phosphate - Reduced + Arachidonate => Water + Nicotinamide Adenine Dinucleotide Phosphate + 15R-Hydroxy-5Z,8Z,11Z,13E-Eicosatetraenoic Acid in the cytosol. Prostaglandin-Endoperoxide Synthase (EC 1.14.99.1), encoded by PTGS2 or PTGS1.
- Oxygen + 15R-Hydroxy-5Z,8Z,11Z,13E-Eicosatetraenoic Acid => Water + 5(S),6(S)-Epoxy-15(R)-Hydroxyeicosatetraenoate in the cytosol. Arachidonate 5-Lipoxygenase (EC 1.13.11.34), encoded by ALOX5. PMID 11323741, 9870464.
- Water + 5(S),6(S)-Epoxy-15(R)-Hydroxyeicosatetraenoate <=> 15-Epi-Lipoxin A4 in the cytosol. Microsomal Epoxide Hydrolase (EC 3.3.2.9), encoded by EPHX2. PMID 11323741, 9870464.
- Water + 5(S),6(S)-Epoxy-15(R)-Hydroxyeicosatetraenoate <=> 15-Epi-Lipoxin B4 in the cytosol. Microsomal Epoxide Hydrolase (EC 3.3.2.9), encoded by EPHX2. PMID 11323741, 9870464.
- Oxygen + Arachidonate => 8S-Hydoperoxy-5Z,9E,11Z,14Z-Eicosatetraenoic Acid in the cytosol. Arachidonate 12-Lipoxygenase (EC 1.13.11.31), encoded by ALOX12. KEGG R07053.
- 2 Reduced Glutathione + 8S-Hydoperoxy-5Z,9E,11Z,14Z-Eicosatetraenoic Acid => Water + Glutathione Disulfide (Oxidized Glutathione) + 8S-Hydroxy-5Z,9E,11Z,14Z-Eicosatetraenoic Acid in the cytosol. Arachidonate 12-Lipoxygenase (EC 1.13.11.31), encoded by ALOX12.
- Water + Glutathione Disulfide (Oxidized Glutathione) + 15S-Hydroxy-5Z,8Z,11Z,13E-Eicosatetraenoic Acid <=> 15S-Hydroperoxyeicosatetraenoate + 2 Reduced Glutathione in the cytosol. Glutathione: 15-HPETE Oxidoreductase (EC 1.11.1.9), encoded by GPX7 or PRDX6 or GPX8 or GPX4 or GPX2 or GPX6 or GPX3 or GPX5 or GPX1. KEGG R07035.
- Oxygen + 15S-Hydroperoxyeicosatetraenoate => Hydrogen Peroxide + 5(S),6(S)-Epoxy-15(S)-Hydroxy-7E,9E,11Z,13E-Eicosatetraenoic Acid Anion in the cytosol. Arachidonate 5-Lipoxygenase (EC 1.13.11.34), no gene assigned. PMID 11323741, 9870464.
- Water + 5(S),6(S)-Epoxy-15(S)-Hydroxy-7E,9E,11Z,13E-Eicosatetraenoic Acid Anion <=> Lipoxin B4 in the cytosol. Microsomal Epoxide Hydrolase (EC 3.3.2.9), encoded by EPHX2. PMID 11323741, 9870464.
- Water + 5(S),6(S)-Epoxy-15(S)-Hydroxy-7E,9E,11Z,13E-Eicosatetraenoic Acid Anion <=> Lipoxin A4 in the cytosol. Microsomal Epoxide Hydrolase (EC 3.3.2.9), encoded by EPHX2. PMID 11323741, 9870464.
- 15S-Hydroperoxyeicosatetraenoate <=> 14,15-Dihete in the cytosol. Arachidonate 12-Lipoxygenase (EC 1.13.11.31), encoded by ALOX12. PMID 10224163.
- Oxygen + 2 14,15-Dihete => 2 Lipoxin B4 in the cytosol. Arachidonate 5-Lipoxygenase (EC 1.13.11.34), no gene assigned. PMID 11323741, 9870464.
- 15S-Hydroperoxyeicosatetraenoate <=> 11,12-Epoxy-15S-Hydroxy-5Z,8Z,13E-Eicosatrienoic Acid in the cytosol. HMR_0991 (EC 1.14.14.1), encoded by CYP3A43 or CYP2D6 or CYP3A5 or CYP2C18 or CYP2E1 or CYP2J2 or CYP19A1 or CYP1B1 or CYP2C9 or CYP2C8 or CYP1A1 or CYP1A2 or CYP4B1 or CYP2U1 or CYP3A4 or CYP3A7 or CYP2C19 or CYP2S1 or CYP4F11 or CYP4Z1 or CYP4F12 or CYP4X1 or CYP4F8 or CYP2B6 or CYP2F1 or CYP2A13 or CYP2A7 or CYP2A6. KEGG R07042.
- 11,12,15-Trihydroxyeicosatrienoic Acid <=> Water + 11,12-Epoxy-15S-Hydroxy-5Z,8Z,13E-Eicosatrienoic Acid in the cytosol. Unspecific Monooxygenase (EC 1.14.14.1), encoded by CYP3A43 or CYP2D6 or CYP3A5 or CYP2C18 or CYP2E1 or CYP2J2 or CYP19A1 or CYP1B1 or CYP2C9 or CYP2C8 or CYP1A1 or CYP1A2 or CYP4B1 or CYP2U1 or CYP3A4 or CYP3A7 or CYP2C19 or CYP2S1 or CYP4F11 or CYP4Z1 or CYP4F12 or CYP4X1 or CYP4F8 or CYP2B6 or CYP2F1 or CYP2A13 or CYP2A7 or CYP2A6. KEGG R07044.
- 11-Hydroxy-14,15-Epoxy-5Z,8Z,12E-Eicosatrienoic Acid <=> 15S-Hydroperoxyeicosatetraenoate in the cytosol. Unspecific Monooxygenase (EC 1.14.14.1), encoded by CYP3A43 or CYP2D6 or CYP3A5 or CYP2C18 or CYP2E1 or CYP2J2 or CYP19A1 or CYP1B1 or CYP2C9 or CYP2C8 or CYP1A1 or CYP1A2 or CYP4B1 or CYP2U1 or CYP3A4 or CYP3A7 or CYP2C19 or CYP2S1 or CYP4F11 or CYP4Z1 or CYP4F12 or CYP4X1 or CYP4F8 or CYP2B6 or CYP2F1 or CYP2A13 or CYP2A7 or CYP2A6. KEGG R07043.
- Reduced Glutathione + (5Z,9E,14Z)-(8Xi,11R,12S)-11,12-Epoxy-8-Hydroxyicosa-5,9,14-Trienoate <=> Hepoxilin A3-C in the cytosol. Glutathione Transferase (EC 2.5.1.18), no gene assigned. PMID 9755286.
- 5(S)-Hydroperoxyeicosatetraenoic Acid + 2 Reduced Glutathione => Water + Glutathione Disulfide (Oxidized Glutathione) + 5-Hydroxyeicosatetraenoate in the cytosol. Glutathione Peroxidase (EC 1.11.1.9), encoded by GPX7 or PRDX6 or GPX8 or GPX4 or GPX2 or GPX6 or GPX3 or GPX5 or GPX1. KEGG R07034.
- Oxygen + Proton + Nicotinamide Adenine Dinucleotide Phosphate - Reduced + 5-Hydroxyeicosatetraenoate => Water + Nicotinamide Adenine Dinucleotide Phosphate + 20-Hydroxy-5S-Hydroxyeicosatetraenoic Acid in the cytosol. Leukotriene-B4 20-Monooxygenase (EC 1.14.13.30), no gene assigned. PMID 1326548, 7929234.
- Oxygen + 2 5-Hydroxyeicosatetraenoate => 2 5,15-Dihydroxyeicosatetraenoic Acid in the cytosol. Arachidonate 5-Lipoxygenase (EC 1.13.11.34), no gene assigned. PMID 1326548, 7929234.
- Nicotinamide Adenine Dinucleotide Phosphate + 5-Hydroxyeicosatetraenoate <=> Proton + Nicotinamide Adenine Dinucleotide Phosphate - Reduced + 5-Oxo-(6E,8Z,11Z,14Z)-Eicosatetraenoic Acid in the cytosol. Carbonyl Reductase (NADPH) (EC 1.1.1.184), encoded by CBR3 or CBR1. PMID 1326548, 7929234.
- Oxygen + 2 5-Oxo-(6E,8Z,11Z,14Z)-Eicosatetraenoic Acid => 2 5-Oxo-12(S)-Hydroxy-Eicosa-6E,8Z,10E,14Z-Tetraenoate in the cytosol. Arachidonate 12-Lipoxygenase (EC 1.13.11.31), encoded by ALOX12. PMID 1326548, 7929234.
- 5-Oxo-12(S)-Hydroxy-Eicosa-6E,8Z,10E,14Z-Tetraenoate <=> 5-Oxo-6-Trans-Leukotriene B4 in the cytosol. RE3469, no gene assigned. PMID 1326548, 7929234.
- Oxygen + 2 5-Oxo-(6E,8Z,11Z,14Z)-Eicosatetraenoic Acid <=> 2 5-Oxo-6-Trans-Leukotriene B4 in the cytosol. HMR 0979 (EC 1.14.14.1), no gene assigned. PMID 1326548, 7929234.
- Nicotinamide Adenine Dinucleotide Phosphate + Leukotriene B4 <=> Proton + Nicotinamide Adenine Dinucleotide Phosphate - Reduced + 5-Oxo-12(S)-Hydroxy-Eicosa-6E,8Z,10E,14Z-Tetraenoate in the cytosol. Carbonyl Reductase (NADPH) (EC 1.1.1.184), encoded by CBR3 or CBR1. PMID 1326548, 7929234.
- Nicotinamide Adenine Dinucleotide Phosphate + 5,12-Dihydroxy-6,8,10,14-Eicosatetraenoic Acid <=> Proton + Nicotinamide Adenine Dinucleotide Phosphate - Reduced + 5-Oxo-(6E,8Z,11Z,14Z)-Eicosatetraenoic Acid in the cytosol. Carbonyl Reductase (NADPH) (EC 1.1.1.184), encoded by DHRS4 or CBR1 or CBR3. PMID 7929234, 1326548.
- Oxygen + 2 5-Hydroxyeicosatetraenoate => 2 Leukotriene B4 in the cytosol. Arachidonate 12-Lipoxygenase (EC 1.13.11.31), encoded by ALOX12. PMID 1326548, 7929234.
- Oxygen + Proton + Nicotinamide Adenine Dinucleotide Phosphate - Reduced + Leukotriene B4 => Water + Nicotinamide Adenine Dinucleotide Phosphate + 5,12,20-Trihete in the cytosol. Leukotriene-B4 20-Monooxygenase (EC 1.14.13.30), no gene assigned. PMID 10224163, 2377602, 9837935.